LPS lipid A biosynthesis in Neisseria gonorrhoeae (strain ATCC 700825 / FA 1090)

Class: Bacterial outer membrane biogenesis

Member: Bifunctional protein GlmU, gene glmU (NGO_2053), UniProt Q5F577, EC 2.7.7.23, 2.3.1.157
  alpha-D-glucosamine 1-phosphate + acetyl-CoA = N-acetyl-alpha-D-glucosamine 1-phosphate + CoA + H(+) [RHEA:13725]
  N-acetyl-alpha-D-glucosamine 1-phosphate + UTP + H(+) = UDP-N-acetyl-alpha-D-glucosamine + diphosphate [RHEA:13509]
  Cofactors: Mg(2+)
  Location: Cytoplasm
  Evidence for the pathway: by sequence model
Member: Lipid-A-disaccharide synthase, gene lpxB (NGO_1782), UniProt Q5F5Y6, EC 2.4.1.182
  a lipid X + a UDP-2-N,3-O-bis[(3R)-3-hydroxyacyl]-alpha-D-glucosamine = a lipid A disaccharide + UDP + H(+) [RHEA:67828]
  Function: Condensation of UDP-2,3-diacylglucosamine and 2,3-diacylglucosamine-1-phosphate to form lipid A disaccharide, a precursor of lipid A, a phosphorylated glycolipid that anchors the lipopolysaccharide to the outer membrane of the cell.
  Evidence for the pathway: by sequence model
Member: UDP-3-O-acylglucosamine N-acyltransferase, gene lpxD (NGO_1803), UniProt Q5F5W6, EC 2.3.1.191
  a UDP-3-O-[(3R)-3-hydroxyacyl]-alpha-D-glucosamine + a (3R)-hydroxyacyl-[ACP] = a UDP-2-N,3-O-bis[(3R)-3-hydroxyacyl]-alpha-D-glucosamine + holo-[ACP] + H(+) [RHEA:53836]
  Function: Catalyzes the N-acylation of UDP-3-O-acylglucosamine using 3-hydroxyacyl-ACP as the acyl donor. Is involved in the biosynthesis of lipid A, a phosphorylated glycolipid that anchors the lipopolysaccharide to the outer membrane of the cell.
  Evidence for the pathway: by sequence model
